LINC00052 (Homo sapiens): relations recorded in Comparative Toxicogenomics Database
This database curates links between chemicals and genes. Its gene-to-gene pairs are inferred by rule, often only because both genes are linked to the same chemical, so the cited papers may not show a direct effect.

LINC00052 is affected by 17beta-estradiol [PMID 19167446]; 2,3,7,8-tetrachlorodibenzodioxine [PMID 26159488]; CGP 52608 [PMID 28238834]; Enterolactone [PMID 19167446]; Resveratrol [PMID 19167446]; benzo[a]pyrene [PMID 27901495]; cosmetic [PMID 33325755]; coumestrol [PMID 19167446]; endosulfan [PMID 26159488]; flame retardant [PMID 33325755]; perfluorooctanoic acid [PMID 33325755]; permethrin [PMID 37047231]; phytoestrogen [PMID 33325755]; plasticiser [PMID 33325755]; sodium arsenite [PMID 34032870]; temozolomide [PMID 31758290]; valproic acid [PMID 28001369, 29154799].
LINC00052 is in a complex with RORA.